De novo serine biosynthesis diverges from glycolysis
Serine and glycine metabolism in cancer. Ivano Amelio, et al. Trends Biochem Sci. 2014 Apr;39(4):191-198. PMC3989988, F1

De novo serine biosynthesis diverges from glycolysis. The serine synthesis pathway utilises the glycolytic intermediate 3P-glycerate, which is converted by PHGDH, PSAT-1, and PSPH into serine. Removal of exogenous serine causes activation of its biosynthetic pathway. Serine accumulation accelerates glycolytic flux, although allosteric activation of PKM2 by serine. p53, via TIGAR, and TAp73, via G6PD, facilitate activation of the PPP, promoting NADPH and nucleotide synthesis. p53-dependent activation of p21 induces transient cell cycle arrest, blocking flux to purines, thus maintaining GSH synthesis. TAp73 drives glutamine/glutamate conversion by inducing expression of GLS-2, thus pushing serine biosynthetic pathway, while it represses intracellular ROS controlling COX4i1 subunit expression. Abbreviations: 3P glycerate, glycerate-3-phosphate; PHGDH, phosphoglycerate dehydrogenase; PKM2, pyruvate kinase M2; PPP, pentose phosphate pathway; ROS, reactive oxygen species; COX4i1, cytochrome C oxidase subunit 4 isoform 1; G6PD, glucose-6-phosphate dehydrogenase; GLS-2, glutaminase-2; GSH, glutathione; PSAT-1, phosphoserine aminotransferase 1; PSPH, phosphoserine phosphatase; TIGAR, TP53-inducible glycolysis and apoptosis regulator.

Possible Homo sapiens genes, matched automatically to the figure's text: G6PD, PHGDH, GLS2, PSPH, COX4I1, TIGAR
